Cited1 (MGI:MGI:108023)
GO-CAM causal activity model. Organism: Mus musculus.

Annotated activities:
- Cited1 acts causally upstream of or within vasculogenesis [mutant phenotype: PMID 14673158]
- Cited1 acts causally upstream of or within labyrinthine layer development (results in development of extraembryonic vascular system) [mutant phenotype: PMID 14673158]
- Cited1 acts causally upstream of or within spongiotrophoblast layer development (results in development of extraembryonic component) [mutant phenotype: PMID 14673158]